Protein: RGS18 (regulator of G protein signaling 18)
Species: Homo sapiens
Database: PhosphoSitePlus regulatory sites
Protein type: GAP; GAP, RGS
UniProt: Q9NS28

Modified sites with a known effect (3):
- S49 phosphorylation: KEKRNRLsLLVQKPE | function: molecular association, regulation | process: signaling pathway regulation | protein binding: 14-3-3 gamma (induced) | note: Ca 2+ signaling | PMID 22234696; 24244663
- S216 phosphorylation: PTNLRRRsRSFTCNE | function: molecular association, regulation | process: signaling pathway regulation | protein binding: 14-3-3 gamma (disrupted) | note: inhibits RGS18 binding to 14-3-3 gamma via S49; Ca 2+ signaling;  constitutive binding to 14-3-3 gamma; followed by dephosphorylation of S49 and S218 | PMID 22234696; 24244663
- S218 phosphorylation: NLRRRSRsFTCNEFQ | function: molecular association, regulation | process: signaling pathway regulation | protein binding: 14-3-3 gamma (induced); 14-3-3 gamma (disrupted) | note: Ca 2+ signaling; followed by dephosphorylation of S49 and S218 | PMID 22234696; 24244663
